# C-X-C chemokine receptor type 4 (gene CXCR4, UniProt P56491, HMDBP13805); also called CXC-R4, CXCR-4, Fusin, Stromal cell-derived factor 1 receptor, SDF-1 receptor

Organism: Papio anubis
Specific function: Receptor for the C-X-C chemokine CXCL12/SDF-1 that transduces a signal by increasing intracellular calcium ion levels and enhancing MAPK1/MAPK3 activation. Involved in the AKT signaling cascade (By similarity). Plays a role in regulation of cell migration, e.g. during wound healing. Acts as a receptor for extracellular ubiquitin; leading to enhanced intracellular calcium ions and reduced cellular cAMP levels. Binds bacterial lipopolysaccharide (LPS) et mediates LPS-induced inflammatory response, including TNF secretion by monocytes (By similarity). Involved in hematopoiesis and in cardiac ventricular septum formation. Also plays an essential role in vascularization of the gastrointestinal tract, probably by regulating vascular branching and/or remodeling processes in endothelial cells. Involved in cerebellar development. In the CNS, could mediate hippocampal-neuron survival (By similarity).
Domains: 7tm_1 (PF00001), CXCR4_N (PF12109)

## Associated metabolites
Lipopolysaccharide

## Gene Ontology
Biological process: chemotaxis; cellular response to cytokine stimulus; CXCL12-activated CXCR4 signaling pathway
Cellular component: integral to membrane; plasma membrane; lysosome; cell junction; late endosome; early endosome
Molecular function: cytokine binding; C-X-C motif chemokine 12 receptor activity

## References
PMID 9683255